MNXR108134: ATP:1-amino-1-deoxy-scyllo-inositol 4-phosphotransferase

Reaction: H(+) (MNXM1) + 1-amino-1-deoxy-scyllo-inositol 4-phosphate (MNXM2308) + ADP (MNXM40333) = 1-amino-1-deoxy-scyllo-inositol (MNXM2170) + ATP (MNXM3)
Mass and charge balanced.
EC numbers: 2.7.1.65 (scyllo-inosamine 4-kinase)

The same reaction in each source database:
- KEGG R03384 (ATP:1-amino-1-deoxy-scyllo-inositol 4-phosphotransferase): ATP + 1-Amino-1-deoxy-scyllo-inositol <=> ADP + 1-Amino-1-deoxy-scyllo-inositol 4-phosphate
- MetaCyc SCYLLO-INOSAMINE-KINASE-RXN: 1-amino-1-deoxy-scyllo-inositol + ATP => H+ + 1-amino-1-deoxy-scyllo-inositol 4-phosphate + ADP
- Rhea 18605: 1-amino-1-deoxy-scyllo-inositol + ATP = 1-amino-1-deoxy-scyllo-inositol 4-phosphate + ADP + H(+)
- ModelSEED rxn02426 (ATP:1-amino-1-deoxy-scyllo-inositol 4-phosphotransferase; ATP:inosamine phosphotransferase; R03384; scyllo-inosamine 4-kinase; scyllo-inosamine kinase; scyllo-inosamine kinase (phosphorylating)): ATP + scyllo-Inosamine = ADP + H+ + 1-Amino-1-deoxy-scyllo-inositol 4-phosphate
